Pathway figure: Translational Potential of RNA Derived From Extracellular Vesicles in Multiple Myeloma
Paper: Translational Potential of RNA Derived From Extracellular Vesicles in Multiple Myeloma. Antonia Reale, et al. Front Oncol. 2021;11:718502. PMC8429596, F1
Candidate Homo sapiens genes, from OCR of the figure and alias matching: FAP, MSC, PRINS, PSMA3, CXCL1, MIA, STRC
Candidate Mus musculus genes, from OCR of the figure and alias matching: Caf, Fap, Msc, Psma3, Os, Cxcl1, Mia, Strc, pl, Ecs

Caption: (A) EV-RNAs involved in MM pathobiology. The RNA content of MM-derived EVs is involved in mesenchymal stromal cells (MSC) proliferation and cancer-associated fibroblasts (CAF) transformation (dark-blue lines); neovascularization and angiogenesis, promoting endothelial cell (ECs) proliferation, invasion, reduced apoptosis and the release of angiogenic factors (light-blue and green lines); bone disease by altering osteoblast differentiation (pink line). Finally, MM-derived EV-RNAs enhance tumour cell viability and migration by altering NOTCH pathway and miR-146a levels in MSC with increased secretion of factors such as IL-6, CCl-5, MCP-1 (red lines). The RNA content of MSC-derived EVs is involved in tumour cell proliferation, apoptosis, dissemination, proteasome inhibitors (PI) sensitivity (orange, black, grey, yellow lines). Both large EVs and small EVs are depicted. **indicate possible targets based on use of specific inhibitors, gain or loss of function studies, and EV-secretion inhibitors (see text for description). (B) EV-RNAs identified within the cargo of circulating EVs isolated from patients with MM, MGUS, SMM vs HD.
